(GlcNAc)2 (Man)7
KEGG glycan G00432

Properties
Mass: 1559.4
Composition: (GlcNAc)2 (Man)7

References
Fu D et al. A detailed structural characterization of ribonuclease B oligosaccharides by 1H NMR spectroscopy and mass spectrometry. Carbohydr Res 261:173-86 (1994) PMID:7954510
Guerardel Y et al. The nematode Caenorhabditis elegans synthesizes unusual O-linked glycans: identification of glucose-substituted mucin-type O-glycans and short chondroitin-like oligosaccharides. Biochem J 357:167-82 (2001) PMID:11415447
Misaki R et al. Glycoproteins secreted from suspension-cultured tobacco BY2 cells have distinct glycan structures from intracellular glycoproteins. Biosci Biotechnol Biochem 65:2482-8 (2001) PMID:11791722
Cipollo JF et al. The fine structure of Caenorhabditis elegans N-glycans. J Biol Chem 277:49143-57 (2002) PMID:12361949
